Organism: Homo sapiens

Regulation collected from pathway and interaction resources:
PDGFRA (Platelet-derived growth factor receptor alpha) acts on [this gene product] [HPRD, PhosphoPoint, SPIKE; PMID 9819414, 16189514]
EGFR (Epidermal growth factor receptor) acts on [this gene product] [HPRD, PhosphoPoint; PMID 9819414]
INSR (Insulin receptor) acts on [this gene product] [HPRD, PhosphoPoint; PMID 9819414]
PDGFRB (Platelet-derived growth factor receptor beta) acts on [this gene product] [HPRD, PhosphoPoint; PMID 9819414]
AR (Androgen receptor) regulates transcription of [this gene product] [HTRIdb; PMID 20610535]
Binding partners, no direction known: AGK [HPRD, SPIKE; PMID 16169070]; BIN1 [HPRD, IntAct, Lit-BM-17, SPIKE; PMID 12668730, 31413325]; SNX30 [HINT, IntAct; PMID 23085988, 33961781, 35271311]; SNX6 [Cui2007, HPRD, NetPath, Wang; PMID 11279102]; SNX7 [HINT, HuRI, IntAct; PMID 23085988, 33961781, 35271311, 32296183]

Intercellular roles and location: intracellular
NetPath pathways: Transforming growth factor beta (TGF-beta) receptor

Target: SNX4
Identifier: O95219
Protein name: Sorting nexin-4